Nicotinate phosphoribosyltransferase (pncB, PA4919); also called NAPRTase

Organism: Pseudomonas aeruginosa PAO1
Location: Cytoplasm
General function: Involved in nicotinate phosphoribosyltransferase activity
Specific function: Nicotinate D-ribonucleotide + diphosphate = nicotinate + 5-phospho-alpha-D-ribose 1-diphosphate

Pathways:
Nicotinate and nicotinamide metabolism (pae00760)

Metabolites:
Adenosine triphosphate; ADP; Hydrogen ion; Nicotinamide ribotide; Nicotinic acid; Phosphate; Phosphoribosyl pyrophosphate; Pyrophosphate; Water

Gene Ontology:
Component: cell part; cytoplasm; intracellular part
Function: catalytic activity; nicotinate phosphoribosyltransferase activity; transferase activity; transferase activity, transferring glycosyl groups; transferase activity, transferring pentosyl groups
Process: cellular metabolic process; cellular nitrogen compound metabolic process; coenzyme biosynthetic process; coenzyme metabolic process; cofactor metabolic process; metabolic process; NAD biosynthetic process; nicotinamide nucleotide biosynthetic process; nicotinate nucleotide biosynthetic process; nitrogen compound metabolic process; nucleobase, nucleoside and nucleotide metabolic process; nucleobase, nucleoside, nucleotide and nucleic acid metabolic process; nucleoside phosphate metabolic process; nucleotide biosynthetic process; nucleotide metabolic process; pyridine nucleotide biosynthetic process